Caption: Shikimate pathway and quinic acid synthesis pathway. ×, knockout; ↑, Overexpression; 4CL, 4-coumaric acid: CoA ligase; DAHP, 3-deoxy-D-arabino-heptulosonate-7-phosphate; DHQ, 3-dehydroquinic acid; DHS, 3-dehydroshikimic acid; E4P, erythrose-4-phosphate; EMP, Embden-Meyerhof-Parnas pathway; HQT, hydroxycinnamoyl transferase; PEP, phosphoenolpyruvate; PPP, phosphopentose pathway; PYR, pyruvate; QA, quinic acid; Genes and coded enzymes: aroB, DHQ synthase; aroD, DHQ dehydratase; aroF, DAHP synthase (L-Tyr); aroG, DAHP synthase (L-Phe); aroH, DAHP synthase (L-Trp); ppsA, PEP synthetase; pykA, pykF, pyruvate kinase II and pyruvate kinase I, respectively; qutB/qad, quinic acid dehydrogenase; tktA, transketolase I; ydiB, quinic/shikimate dehydrogenase.
Paper: Metabolic Engineering of Shikimic Acid Biosynthesis Pathway for the Production of Shikimic Acid and Its Branched Products in Microorganisms: Advances and Prospects. Sijia Wu, et al. Molecules. 2022 Aug;27(15):4779. PMC9332510, F2
Pathway figure: Metabolic Engineering of Shikimic Acid Biosynthesis Pathway for the Production of Shikimic Acid and Its Branched Products in Microorganisms: Advances and Prospects
